Reaction: H2O + N-Formyl-Met-Leu-p-nitroanilide <-> Formate + Met-Leu-p-nitroanilide (SABIO-RK)

Arabidopsis thaliana: peptide deformylase (EC 3.5.1.88).
  H2O + N-Formyl-Met-Leu-p-nitroanilide => Met-Leu-p-nitroanilide + Formate; rate law Michaelis-Menten; recombinant; pH 7, 23 °C; Vmax 7.667e-05 ± 8.333e-06 mol s^-1 g^-1, Km(N-Formyl-Met-Leu-p-nitroanilide) 0.000118 ± 3.1e-05 M, kcat 1.7 ± 0.2 s^-1, concentration(unknown compound) 0.0316 mg/ml, concentration(N-Formyl-Met-Leu-p-nitroanilide) 2e-05 to 0.0003 M
  N-Formyl-Met-Leu-p-nitroanilide + H2O => Met-Leu-p-nitroanilide + Formate; rate law Michaelis-Menten; recombinant; pH 7, 23 °C; Vmax 0.0009833 ± 3.333e-05 mol s^-1 g^-1, concentration(N-Formyl-Met-Leu-p-nitroanilide) 2e-05 to 0.0003 M, concentration(unknown compound) 0.0075 mg/ml, Km(N-Formyl-Met-Leu-p-nitroanilide) 7.8e-05 ± 8e-06 M, kcat 22.6 ± 0.8 s^-1
Arabidopsis thaliana: peptide deformylase (EC 3.5.1.88), PDF1B (Q9FUZ2). Source: Eukaryotic peptide deformylases. Nuclear-encoded and chloroplast-targeted enzymes in Arabidopsis (PMID 11553738).
  H2O + N-Formyl-Met-Leu-p-nitroanilide => Met-Leu-p-nitroanilide + Formate; rate law Michaelis-Menten; recombinant; pH 8, 25 °C; Vmax 0.0003333 ± 5e-06 mol s^-1 g^-1, kcat/Km(N-Formyl-Met-Leu-p-nitroanilide) 6.8e+04 M^-1 s^-1, Km(N-Formyl-Met-Leu-p-nitroanilide) 0.00013 ± 4e-06 M, concentration(N-Formyl-Met-Leu-p-nitroanilide) 0 to 0.0002 M, kcat 8.7 s^-1
Arabidopsis thaliana: peptide deformylase (EC 3.5.1.88), PDF1B (Q9FUZ2). Source: Insights into the substrate specificity of plant peptide deformylase, an essential enzyme with potential for the development of novel biotechnology applications in agriculture (PMID 18412546).
  H2O + N-Formyl-Met-Leu-p-nitroanilide => Met-Leu-p-nitroanilide + Formate; tissue leaf; rate law Michaelis-Menten; recombinant; pH 7, 23 °C; concentration(unknown compound) 0.0075 mg/ml, kcat 8.6 ± 0.1 s^-1, Km(N-Formyl-Met-Leu-p-nitroanilide) 0.00013 ± 4e-06 M, Vmax 0.0003333 ± 5e-06 mol s^-1 g^-1, concentration(N-Formyl-Met-Leu-p-nitroanilide) 2e-05 to 0.0003 M
Arabidopsis thaliana: peptide deformylase (EC 3.5.1.88), PDF1A (Q9FV53). Source: Eukaryotic peptide deformylases. Nuclear-encoded and chloroplast-targeted enzymes in Arabidopsis (PMID 11553738).
  H2O + N-Formyl-Met-Leu-p-nitroanilide => Met-Leu-p-nitroanilide + Formate; rate law Michaelis-Menten; recombinant; pH 8, 25 °C; kcat/Km(N-Formyl-Met-Leu-p-nitroanilide) 180 M^-1 s^-1, Km(N-Formyl-Met-Leu-p-nitroanilide) 0.00024 ± 3.4e-05 M, kcat 0.044 s^-1, concentration(N-Formyl-Met-Leu-p-nitroanilide) 0 to 0.0002 M, Vmax 1.833e-06 ± 1.667e-07 mol s^-1 g^-1
Escherichia coli: peptide deformylase (EC 3.5.1.88), def (P0A6K3). Source: Continuous spectrophotometric assay of peptide deformylase (PMID 9234895).
  N-Formyl-Met-Leu-p-nitroanilide + H2O => Formate + Met-Leu-p-nitroanilide; rate law Michaelis-Menten; recombinant; pH 7, 23 °C; kcat/Km(N-Formyl-Met-Leu-p-nitroanilide) 1.9e+06 M^-1 s^-1, Km(N-Formyl-Met-Leu-p-nitroanilide) 2.03e-05 ± 1.3e-06 M, kcat 38 ± 2 s^-1, concentration(unknown compound) 0.00018 mg/ml, concentration(N-Formyl-Met-Leu-p-nitroanilide) 0 to 0.0002 M
  N-Formyl-Met-Leu-p-nitroanilide + H2O => Formate + Met-Leu-p-nitroanilide; rate law Michaelis-Menten; recombinant; pH 7, 23 °C; Km(N-Formyl-Met-Leu-p-nitroanilide) 1.98e-05 ± 1.3e-06 M, concentration(unknown compound) 0.00018 mg/ml, kcat/Km(N-Formyl-Met-Leu-p-nitroanilide) 4.8e+06 M^-1 s^-1, concentration(N-Formyl-Met-Leu-p-nitroanilide) 0 to 0.0002 M, kcat 94 ± 2 s^-1